A drug

## Properties
  Component: Valsartan, Hydrochlorothiazide

## Efficacy
  Antihypertensive

## Diseases
  Hypertension

## Interactions
  Drug interaction

## Class
  Cardiovascular agent
  DG01925  Renin-angiotensin system inhibitor
  DG03231  Antihypertensive

The drug described above: Valsartan and hydrochlorothiazide (JP18)
KEGG drug D09197
Also called: Co-dio (TN)

## Products
  VALSARTAN AND HYDROCHLOROTHIAZIDE (A-S Medication Solutions), VALSARTAN AND HYDROCHLOROTHIAZIDE (A-S Medication Solutions), VALSARTAN AND HYDROCHLOROTHIAZIDE (A-S Medication Solutions), VALSARTAN AND HYDROCHLOROTHIAZIDE (A-S Medication Solutions), VALSARTAN AND HYDROCHLOROTHIAZIDE (A-S Medication Solutions), VALSARTAN AND HYDROCHLOROTHIAZIDE (A-S Medication Solutions), VALSARTAN AND HYDROCHLOROTHIAZIDE (A-S Medication Solutions), VALSARTAN AND HYDROCHLOROTHIAZIDE (A-S Medication Solutions), VALSARTAN AND HYDROCHLOROTHIAZIDE (A-S Medication Solutions), VALSARTAN AND HYDROCHLOROTHIAZIDE (A-S Medication Solutions), VALSARTAN AND HYDROCHLOROTHIAZIDE (Alembic Pharmaceuticals Limited), VALSARTAN AND HYDROCHLOROTHIAZIDE (Alembic Pharmaceuticals), VALSARTAN AND HYDROCHLOROTHIAZIDE (Amneal Pharmaceuticals LLC), VALSARTAN AND HYDROCHLOROTHIAZIDE (Amneal Pharmaceuticals of New York LLC), VALSARTAN AND HYDROCHLOROTHIAZIDE (Aurobindo Pharma Limited), VALSARTAN AND HYDROCHLOROTHIAZIDE (AvKARE), VALSARTAN AND HYDROCHLOROTHIAZIDE (Bryant Ranch Prepack), VALSARTAN AND HYDROCHLOROTHIAZIDE (Bryant Ranch Prepack), VALSARTAN AND HYDROCHLOROTHIAZIDE (Bryant Ranch Prepack), VALSARTAN AND HYDROCHLOROTHIAZIDE (Bryant Ranch Prepack), VALSARTAN AND HYDROCHLOROTHIAZIDE (Bryant Ranch Prepack), VALSARTAN AND HYDROCHLOROTHIAZIDE (Bryant Ranch Prepack), VALSARTAN AND HYDROCHLOROTHIAZIDE (Bryant Ranch Prepack), VALSARTAN AND HYDROCHLOROTHIAZIDE (Lupin Pharmaceuticals), VALSARTAN AND HYDROCHLOROTHIAZIDE (Macleods Pharmaceuticals Limited), VALSARTAN AND HYDROCHLOROTHIAZIDE (Mylan Pharmaceuticals), VALSARTAN AND HYDROCHLOROTHIAZIDE (Northwind Pharmaceuticals), VALSARTAN AND HYDROCHLOROTHIAZIDE (Northwind Pharmaceuticals), VALSARTAN AND HYDROCHLOROTHIAZIDE (Northwind Pharmaceuticals), VALSARTAN AND HYDROCHLOROTHIAZIDE (Northwind Pharmaceuticals), VALSARTAN AND HYDROCHLOROTHIAZIDE (Northwind Pharmaceuticals), VALSARTAN AND HYDROCHLOROTHIAZIDE (Preferred Pharmaceuticals), VALSARTAN AND HYDROCHLOROTHIAZIDE (Proficient Rx LP), VALSARTAN AND HYDROCHLOROTHIAZIDE (Proficient Rx LP), VALSARTAN AND HYDROCHLOROTHIAZIDE (Proficient Rx LP), VALSARTAN AND HYDROCHLOROTHIAZIDE (Proficient Rx LP), VALSARTAN AND HYDROCHLOROTHIAZIDE (Proficient Rx LP), VALSARTAN AND HYDROCHLOROTHIAZIDE (Proficient Rx LP), VALSARTAN AND HYDROCHLOROTHIAZIDE (Proficient Rx LP), VALSARTAN AND HYDROCHLOROTHIAZIDE (Proficient Rx LP), VALSARTAN AND HYDROCHLOROTHIAZIDE (Proficient Rx LP), VALSARTAN AND HYDROCHLOROTHIAZIDE (Proficient Rx LP), VALSARTAN AND HYDROCHLOROTHIAZIDE (Solco Healthcare US), VALSARTAN AND HYDROCHLOROTHIAZIDE (Zydus Lifesciences Limited)

## Classification
  Anatomical Therapeutic Chemical (ATC) classification > C CARDIOVASCULAR SYSTEM > C09 AGENTS ACTING ON THE RENIN-ANGIOTENSIN SYSTEM > C09D ANGIOTENSIN II RECEPTOR BLOCKERS (ARBs), COMBINATIONS > C09DA Angiotensin II receptor blockers (ARBs) and diuretics > C09DA03 Valsartan and diuretics
  USP drug classification > Cardiovascular Agents > Cardiovascular Agents, Combinations > Hydrochlorothiazide/ Valsartan
  Therapeutic category of drugs in Japan > 2  Agents affecting individual organs > 21  Cardiovascular agents > 214  Antihypertensives > 2149  Others
  Drug groups > Cardiovascular agent > DG01925  Renin-angiotensin system inhibitor
  Drug groups > Cardiovascular agent > DG03231  Antihypertensive
  Drug classes > Cardiovascular agent > DG03231  Antihypertensive
  Drugs listed in the Japanese Pharmacopoeia > Chemicals

## Comment
  Therapeutic category: 2149
  ATC code: C09DA03
  Product: D09197<JP/US>

## Cross-references
  PubChem: 96025877
